Glycolysis in Rhodospirillum centenum (strain ATCC 51521 / SW)

Class: Carbohydrate degradation

Sub-pathway: pyruvate from D-glyceraldehyde 3-phosphate
Step 2 of 5: Phosphoglycerate kinase, gene pgk (RC1_3381), UniProt B6IWR7, EC 2.7.2.3
  (2R)-3-phosphoglycerate + ATP = (2R)-3-phospho-glyceroyl phosphate + ADP [RHEA:14801]
  Location: Cytoplasm
  Evidence for the pathway: by sequence model
Step 3 of 5: 2,3-bisphosphoglycerate-dependent phosphoglycerate mutase, gene gpmA (RC1_3965), UniProt B6IYD3, EC 5.4.2.11
  (2R)-2-phosphoglycerate = (2R)-3-phosphoglycerate [RHEA:15901]
  Evidence for the pathway: by sequence model
Step 4 of 5: Enolase, gene eno (RC1_0117), UniProt B6IQ30, EC 4.2.1.11
  (2R)-2-phosphoglycerate = phosphoenolpyruvate + H2O [RHEA:10164]
  Cofactors: Mg(2+)
  Location: Cytoplasm. Secreted. Cell surface
  Function: Catalyzes the reversible conversion of 2-phosphoglycerate (2-PG) into phosphoenolpyruvate (PEP). It is essential for the degradation of carbohydrates via glycolysis.
  Evidence for the pathway: by sequence model
